IMP biosynthesis via de novo pathway in Methylobacillus flagellatus (strain ATCC 51484 / DSM 6875 / VKM B-1610 / KT)

Class: Purine metabolism

Sub-pathway: 5-amino-1-(5-phospho-D-ribosyl)imidazole-4-carboxamide from 5-amino-1-(5-phospho-D-ribosyl)imidazole-4-carboxylate
Step 1 of 2: Phosphoribosylaminoimidazole-succinocarboxamide synthase, gene purC (Mfla_2242), UniProt Q1GZ28, EC 6.3.2.6
  5-amino-1-(5-phospho-D-ribosyl)imidazole-4-carboxylate + L-aspartate + ATP = (2S)-2-[5-amino-1-(5-phospho-beta-D-ribosyl)imidazole-4-carboxamido]succinate + ADP + phosphate + 2 H(+) [RHEA:22628]
  Evidence for the pathway: by sequence model

Sub-pathway: 5-formamido-1-(5-phospho-D-ribosyl)imidazole-4-carboxamide from 5-amino-1-(5-phospho-D-ribosyl)imidazole-4-carboxamide (10-formyl THF route)
Step 1 of 1: Bifunctional purine biosynthesis protein PurH, gene purH (Mfla_0349), UniProt Q1H4G7, EC 2.1.2.3, 3.5.4.10
  (6R)-10-formyltetrahydrofolate + 5-amino-1-(5-phospho-beta-D-ribosyl)imidazole-4-carboxamide = 5-formamido-1-(5-phospho-D-ribosyl)imidazole-4-carboxamide + (6S)-5,6,7,8-tetrahydrofolate [RHEA:22192]
  IMP + H2O = 5-formamido-1-(5-phospho-D-ribosyl)imidazole-4-carboxamide [RHEA:18445]
  Evidence for the pathway: by sequence model

Sub-pathway: IMP from 5-formamido-1-(5-phospho-D-ribosyl)imidazole-4-carboxamide
Step 1 of 1: Bifunctional purine biosynthesis protein PurH, gene purH (Mfla_0349), UniProt Q1H4G7, EC 2.1.2.3, 3.5.4.10
  (6R)-10-formyltetrahydrofolate + 5-amino-1-(5-phospho-beta-D-ribosyl)imidazole-4-carboxamide = 5-formamido-1-(5-phospho-D-ribosyl)imidazole-4-carboxamide + (6S)-5,6,7,8-tetrahydrofolate [RHEA:22192]
  IMP + H2O = 5-formamido-1-(5-phospho-D-ribosyl)imidazole-4-carboxamide [RHEA:18445]
  Evidence for the pathway: by sequence model

Sub-pathway: N(2)-formyl-N(1)-(5-phospho-D-ribosyl)glycinamide from N(1)-(5-phospho-D-ribosyl)glycinamide (formate route)
Step 1 of 1: Formate-dependent phosphoribosylglycinamide formyltransferase, gene purT (Mfla_1255), UniProt Q1H1W4, EC 6.3.1.21
  N(1)-(5-phospho-beta-D-ribosyl)glycinamide + formate + ATP => N(2)-formyl-N(1)-(5-phospho-beta-D-ribosyl)glycinamide + ADP + phosphate + H(+) [RHEA:24829]
  Evidence for the pathway: by sequence model

Sub-pathway: 5-amino-1-(5-phospho-D-ribosyl)imidazole from N(2)-formyl-N(1)-(5-phospho-D-ribosyl)glycinamide
Step 1 of 2: Phosphoribosylformylglycinamidine synthase, gene purL (Mfla_0887), UniProt Q1H2I8, EC 6.3.5.3
  N(2)-formyl-N(1)-(5-phospho-beta-D-ribosyl)glycinamide + L-glutamine + ATP + H2O = 2-formamido-N(1)-(5-O-phospho-beta-D-ribosyl)acetamidine + L-glutamate + ADP + phosphate + H(+) [RHEA:17129]
  Location: Cytoplasm
  Evidence for the pathway: by sequence model
Step 2 of 2: Phosphoribosylformylglycinamidine cyclo-ligase, gene purM (Mfla_0205), UniProt Q1H4W1, EC 6.3.3.1
  2-formamido-N(1)-(5-O-phospho-beta-D-ribosyl)acetamidine + ATP = 5-amino-1-(5-phospho-beta-D-ribosyl)imidazole + ADP + phosphate + H(+) [RHEA:23032]
  Location: Cytoplasm
  Evidence for the pathway: by sequence model
